Regulon: PaiA regulon
Species: Bacillus subtilis 168
Database: DBTBS 4.1
Description: 21-kDa protein containing a helix-turn-helix motif. This ORF1 (PaiA) seems to form an operon with ORF2 (PaiB). Both PaiA and PaiB are necessary for the pai phenotype: negative control of sporulation and degradative-enzyme production
Regulator gene: polyamine N-acetyltransferase
Factor type: Unique
Positions: relative to the transcription start

Repressed targets (1):
- nprE, extracellular neutral metalloprotease: Honjo M, et al. (1990): DB HB
